7-cyano-7-deazaguanine biosynthesis in Rhodospirillum rubrum (strain ATCC 11170 / ATH 1.1.1 / DSM 467 / LMG 4362 / NCIMB 8255 / S1)

Class: Purine metabolism

Member: 7-cyano-7-deazaguanine synthase, gene queC (Rru_A1957), UniProt Q2RSY8, EC 6.3.4.20
  7-carboxy-7-carbaguanine + NH4(+) + 2 ATP => 7-cyano-7-carbaguanine + 2 AMP + 2 diphosphate + 2 H(+) [RHEA:27982]
  7-carboxy-7-carbaguanine + ATP + H(+) => 7-carboxyadenylyl-7-carbaguanine + diphosphate [RHEA:85175]
  7-carboxyadenylyl-7-carbaguanine + NH4(+) => 7-amido-7-carbaguanine + AMP + 2 H(+) [RHEA:85179]
  7-amido-7-carbaguanine + ATP => 7-iminomethyladenylyl-7-carbaguanine + diphosphate [RHEA:85183]
  7-iminomethyladenylyl-7-carbaguanine => 7-cyano-7-carbaguanine + AMP + H(+) [RHEA:85187]
  Cofactors: Zn(2+)
  Evidence for the pathway: by sequence model
Member: 7-carboxy-7-deazaguanine synthase, gene queE (Rru_A1959), UniProt Q2RSY6, EC 4.3.99.3
  6-carboxy-5,6,7,8-tetrahydropterin + H(+) = 7-carboxy-7-carbaguanine + NH4(+) [RHEA:27974]
  Cofactors: [4Fe-4S] cluster, S-adenosyl-L-methionine, Mg(2+)
  Function: Catalyzes the complex heterocyclic radical-mediated conversion of 6-carboxy-5,6,7,8-tetrahydropterin (CPH4) to 7-carboxy-7-deazaguanine (CDG), a step common to the biosynthetic pathways of all 7-deazapurine-containing compounds.
  Evidence for the pathway: by sequence model
